Reaction: docosanal + NADP(+) + H2O = 2 H(+) + docosanoate + NADPH
Mass and charge balanced.
Compounds:
- docosanal (MNXM17381; metacycM:CPD-7879), C22H44O, charge 0, SMILES CCCCCCCCCCCCCCCCCCCCCC=O
- NADP(+) (MNXM5; chebi:58349), C21H25N7O17P3, charge -3, SMILES NC(=O)C1=CC=C[N+]([C@@H]2O[C@H](COP(=O)([O-])OP(=O)([O-])OC[C@H]3O[C@@H](N4C=NC5=C4N=CN=C5N)[C@H](OP(=O)([O-])[O-])[C@@H]3O)[C@@H](O)[C@H]2O)=C1
- H2O (WATER; mnx:WATER), H2O, charge 0, SMILES [H]O[H]
- H(+) (MNXM1; mnx:PROTON), H, charge 1, SMILES [H+]
- docosanoate (MNXM7102; chebi:23858), C22H43O2, charge -1, SMILES CCCCCCCCCCCCCCCCCCCCCC(=O)[O-]
- NADPH (MNXM738702; chebi:57783), C21H26N7O17P3, charge -4, SMILES NC(=O)C1=CN([C@@H]2O[C@H](COP(=O)([O-])OP(=O)([O-])OC[C@H]3O[C@@H](N4C=NC5=C4N=CN=C5N)[C@H](OP(=O)([O-])[O-])[C@@H]3O)[C@@H](O)[C@H]2O)C=CC1

The same reaction in each source database:
- ModelSEED: H2O + NADP + docosanal = NADPH + 2 H+ + Docosanoate

Names: aldehyde dehydrogenase [NAD(P)+]; ALDEHYDE-DEHYDROGENASE-NADORNOP+-RXN.c.metaexp.CPD-7879_DOCOSANOATE_NADP_NADPH; ALDH; aldehyde:NAD(P)+ oxidoreductase; aldehyde dehydrogenase [NAD(P)(+)]
EC numbers: 1.2.1.5 (aldehyde dehydrogenase [NAD(P)(+)])
Source identifiers: ModelSEED rxn36539
MetaNetX MNXR181853
